Plastoquinone Biosynthesis in an organism that the file does not name
Subsystem of OptFlux repository model iCce806, a genome-scale metabolic model of an organism that the file does not name. It holds 3 reactions and 3 genes.

- 3 4 Hydroxyphenylpyruvate + O2 => CO2 + Homogentisate in the cytosol. 4 hydroxyphenylpyruvate dioxygenase (EC 1.13.11.27), encoded by cce_1311.
- H+ + Homogentisate + all trans Nonaprenyl diphosphate <=> CO2 + 2 methyl 6 solanyl 1 4 benzoquinone + Diphosphate in the cytosol. homogentisate_solanyltransferase, encoded by cce_0241.
- S Adenosyl L methionine + 2 methyl 6 solanyl 1 4 benzoquinone => S Adenosyl L homocysteine + H+ + Plastoquinol 9 in the cytosol. Methyl solanyl benzoquinone methyl transferase, encoded by cce_2731.

Genes: cce_0241, cce_1311, cce_2731